Relations of Homo sapiens AACS in KEGG, through Pathway Commons
The pairs below are inferred automatically from reactions and complexes. Any citations are for those, not for the pair itself.

AACS catalyses a step that follows the step catalysed by AANAT [PMID 7061490, 8661026, 10722724, 10843999, 12623130, 13084583 and 2 more]; ACAA1; ACAA2; ACAT1 [PMID 17371050]; ACOT12 [PMID 238571, 2901103, 6109001, 7061490, 10843999, 11696000 and 18 more]; ACOT2 [PMID 16940157]; ACOT4 [PMID 16940157]; ACSL4 [PMID 10843999, 12623130, 15292367]; ACSS2 [PMID 10843999, 12623130]; ALAS1 [PMID 2095458]; ALAS2 [PMID 2095458]; ALDH6A1; ASAH1; AWAT2 [PMID 7061490, 12623130, 15220349, 15671038, 16106050, 20102333 and 3 more]; BAAT [PMID 2037576, 7061490, 8034703, 9153233, 10092594, 10578051 and 15 more]; CERS1 [PMID 7061490, 9872981, 12623130, 16100120, 16793762, 18165233 and 10 more]; CES5A; CHAT [PMID 1339386, 7061490, 10843999, 10861222, 12623130, 20102333 and 1 more]; COASY [PMID 7061490, 10843999, 11923312, 11994049, 12623130, 14514684 and 2 more]; CPT1A [PMID 44, 1988962, 3955080, 7061490, 7551818, 7977144 and 43 more]; CPT1B [PMID 44, 1988962, 3955080, 7061490, 7551818, 7977144 and 42 more]; CPT1C [PMID 44, 1988962, 3955080, 7551818, 7977144, 8214594 and 32 more]; CPT2 [PMID 44, 1528846, 1988962, 3955080, 7551818, 7977144 and 33 more]; DLAT [PMID 2198287]; DLD.
AACS catalyses a step that follows the step catalysed by DLST; ELOVL6 [PMID 7061490, 11567032, 12623130, 19505953, 20102333, 20937905 and 2 more]; GCAT; GNPAT [PMID 7061490, 8186247, 9459311, 9536089, 10553003, 10843999 and 3 more]; GNPNAT1 [PMID 7061490, 10843999, 12623130, 18675810, 20102333, 23396451]; GPAT3 [PMID 7061490, 9212163, 9461603, 12623130, 15367102, 16495223 and 9 more]; HGSNAT; HIBCH [PMID 8824301, 10843999, 12623130, 13457352]; JMJD7-PLA2G4B; LPCAT2 [PMID 7061490, 12623130, 16243729, 16704971, 16864775, 17182612 and 5 more]; LPCAT3 [PMID 7061490, 12623130, 16243729, 16704971, 16864775, 17182612 and 8 more]; LPCAT4 [PMID 7061490, 9212163, 9461603, 12623130, 15367102, 15485873 and 18 more]; LPGAT1 [PMID 7061490, 12623130, 15485873, 16243729, 16704971, 16864775 and 3 more]; MBOAT1 [PMID 7061490, 12623130, 18195019, 18287005, 18458083, 18772128 and 4 more]; MBOAT7 [PMID 7061490, 12623130, 18094042, 18772128, 20102333, 23396451]; NAGS [PMID 7126172]; NAT1 [PMID 7061490, 9024171, 12623130, 19842618, 20102333, 23396451]; NAT2 [PMID 7061490, 9024171, 12623130, 19842618, 20102333, 23396451]; OGDH; OGDHL; PAFAH2 [PMID 7669037, 8028668, 8955149, 10843999, 12623130]; PIGW [PMID 7061490, 10843999, 12623130, 14517336, 20102333, 23396451]; PLA2G10; PLA2G12A; PLA2G12B.
AACS catalyses a step that follows the step catalysed by PLA2G1B; PLA2G2A; PLA2G2C; PLA2G2D; PLA2G2E; PLA2G2F; PLA2G3; PLA2G4A; PLA2G4B; PLA2G4E; PLA2G5; PLA2G6; PLB1; PPT1; SAT2 [PMID 10843999, 12623130, 12803540]; SCP2; SLC27A5 [PMID 12623130, 16357361, 16868315, 17495600, 17901542]; SOAT1 [PMID 7061490, 8049197, 8407899, 9020103, 9756920, 9857049 and 9 more]; SPTLC1 [PMID 7061490, 9363775, 10722674, 10843999, 12623130, 17023427 and 12 more]; SUCLA2; SUCLG1; SUCLG2; TAFAZZIN.
AACS catalyses a step that precedes the step catalysed by ACSL4 [PMID 10843999, 12623130, 15292367]; ACSS2 [PMID 10843999, 12623130]; ADK; ADPGK; ASNS; ASS1; CARNS1; DCK; FBP1; GMPS; HLCS; LIPT1; NADSYN1; NME1 [PMID 7061426, 7150652, 8717435, 16906315]; NME1-NME2; NME2 [PMID 7061426, 7150652, 8717435, 16906315]; NME3 [PMID 7061426, 7150652, 8717435, 16906315]; NME4; NME5; NME6 [PMID 7061426, 7150652, 8717435, 16906315]; NME7; NT5C; PAPSS2; PKLR; PKM.
AACS catalyses a step that precedes the step catalysed by PPCS; SEPHS1; SLC27A5 [PMID 12623130, 16357361, 16868315, 17495600, 17901542].